Pathway figure: Screening the Budding Yeast Genome Reveals Unique Factors Affecting K2 Toxin Susceptibility
Paper: Screening the Budding Yeast Genome Reveals Unique Factors Affecting K2 Toxin Susceptibility. Elena Servienė, et al. PLoS One. 2012;7(12):e50779. PMC3515549, Figure 7
Possible Homo sapiens genes, matched automatically to the figure's text: ALG8, MID2, MT1L, VPS41

Caption: The K2 toxin (grey oval) initially binds to cell wall-localized β-1,6-glucan. K2 is recognized by the plasma membrane-localized receptor Kre1 prior to integrating into the cell membrane and disrupting the electrochemical ion gradient leading to the leakage of K+ ions. Disrupting the functional integrity of the plasma membrane triggers multiple stress signaling responses involving the cell wall integrity pathway (in pink), the HOG pathway (in green), and phosphoinositide signaling (in purple). Rho1 and Pkc1 efficiently relay cell wall stress from the plasma membrane into the nucleus, leading to the activation of specific transcriptional programs. Ion and pH homeostasis maintenance mechanisms are activated to prevent cell death through ion leakage. Plasma membrane ion channels and their regulators (in yellow), vacuolar H+-ATPase and other vacuolar ion homeostasis keeping proteins (in blue), mitochondrial F0F1 ATP-synthase and H+/K+-antiporter (in red) are all involved. Key: Gene products depicted in uppercase denote K toxin effectors which are specific to K2 toxin. Lowercase genes are also involved in K1 and/or K28 susceptibility. Gene products circled in red are involved in K2 resistance; those circled in green in K2 hypersensitivity. For the K2 effectors, the color-coding is as follows: Orange, proteins associated with cell wall organization/biogenesis; Purple, phosphoinositide-related; Pink, CWI cascade; Green, HOG pathway; Red, mitochondrial constituents; Blue, vacuolar constituents; Yellow, ion transporter at the PM. CW, cell wall; PM, plasma membrane; CWI, cell wall integrity pathway. The cell wall consists of an inner layer, which is composed of β-1,3-glucan (in brown) and chitin (yellow waves), and an outer layer, densely packed with mannoproteins (in orange), extensively modified by N- and O-glycosylation (not represented). Components of the inner and outer cell wall layers are connected by β-1,6-glucan (in green).
